MNXR187635: reaction in the MetaNetX namespace

Reaction: 2 H(+) (MNXM1) + DG(18:0/16:0/0:0) (MNXM49510) + 2 Reduced-ferredoxins (MNXM681091) + O2 (MNXM735438) = 1-(9Z-octadecenoyl)-2-hexadecanoyl-sn-glycerol (MNXM49574) + 2 Oxidized-ferredoxins (MNXM588581) + 2 H2O (WATER)
Mass and charge balanced.
Compounds:
- H(+) (MNXM1; mnx:PROTON), H, charge 1, SMILES [H+]
- DG(18:0/16:0/0:0) (MNXM49510; chebi:88529), C37H72O5, charge 0, SMILES CCCCCCCCCCCCCCCCCC(=O)OC[C@H](CO)OC(=O)CCCCCCCCCCCCCCC
- Reduced-ferredoxins (MNXM681091; seedM:cpd28082), Fe2S2*8, charge 5, SMILES [*][*][Fe+2]1([*][*])S[Fe+3]([*][*])([*][*])S1
- O2 (MNXM735438; chebi:15379), O2, charge 0, SMILES O=O
- 1-(9Z-octadecenoyl)-2-hexadecanoyl-sn-glycerol (MNXM49574; chebi:75447), C37H70O5, charge 0, SMILES CCCCCCCC/C=C\CCCCCCCC(=O)OC[C@H](CO)OC(=O)CCCCCCCCCCCCCCC
- Oxidized-ferredoxins (MNXM588581; seedM:cpd27757), Fe2S2*8, charge 6, SMILES [*][*][Fe+3]1([*][*])S[Fe+3]([*][*])([*][*])S1
- H2O (WATER; mnx:WATER), H2O, charge 0, SMILES [H]O[H]

The same reaction in each source database:
- ModelSEED rxn47787: O2 + 2 H+ + 2 Reduced-ferredoxins + 1-stearoyl-2-palmitoyl-glycerol = 2 H2O + 2 Oxidized-ferredoxins + 1-oleoyl-2-palmitoyl-glycerol
